MNXR169865: phosphatidylinositol dimannoside acyltransferase

Reaction: a 2,6-O-bis(alpha-D-mannopyranosyl)-1-phosphatidyl-1D-myo-inositol + an acyl-CoA = a 2-O-(alpha-D-mannosyl)-6-O-(6-O-acyl-alpha-D-mannosyl)-1-phosphatidyl-1D-myo-inositol + CoA
Not balanced or not checked.
EC numbers: 2.3.1.265 (phosphatidylinositol dimannoside acyltransferase)

The same reaction in each source database:
- Rhea 52436: a 2,6-O-bis(alpha-D-mannopyranosyl)-1-phosphatidyl-1D-myo-inositol + an acyl-CoA = a 2-O-(alpha-D-mannosyl)-6-O-(6-O-acyl-alpha-D-mannosyl)-1-phosphatidyl-1D-myo-inositol + CoA
